Investigation Into Different Wood Formation Mechanisms Between Angiosperm and Gymnosperm Tree Species at the Transcriptional and Post-transcriptional Level
Investigation Into Different Wood Formation Mechanisms Between Angiosperm and Gymnosperm Tree Species at the Transcriptional and Post-transcriptional Level. Hui Li, et al. Front Plant Sci. 2021;12:698602. PMC8283789, F4

Gene expression model for the lignin and cellulose biosynthesis pathway. (A) Branch of phenylpropanoid biosynthesis pathway that is related to lignin biosynthesis. (B) Branch of starch and sucrose metabolism pathway that is related to cellulose biosynthesis. The heatmaps in each pathway are visualized according to gene expression levels. In the color bar, red indicates a high expression level and green a low expression level in P. alba × P. glandulosa; yellow corresponds to high expression level and blue a low expression level in L. kaempferi. The dotted arrows in the pathways denote an indirect linkage. The solid arrows refer to a direct relationship during compound synthesis. Numbers in the graph are EC identifier of corresponding enzyme.
